# Aminohydroquinone + H2O <=> Benzene-1,2,4-triol + Ammonia
KEGG reaction R09287

[Equation]
Aminohydroquinone + H2O <=> Benzene-1,2,4-triol + Ammonia

[Compounds]
- H2O (C00001, H2O)
- Ammonia (C00014, NH3)
- Benzene-1,2,4-triol (C02814, C6H6O3)
- Aminohydroquinone (C14604, C6H7NO2)

[Substrate-product pairs]
- Benzene-1,2,4-triol / Aminohydroquinone (RC02598)

[Pathways]
- Aminobenzoate degradation (map00627)
- Microbial metabolism in diverse environments (map01120)

[Comment]
- three-step reaction
